MNXR116636: RXN-10997.c

Reaction: diphosphate (MNXM11) + H(+) (MNXM1) + AMP (MNXM728294) + desferrioxamine G (MNXM8534) + H2O (WATER) = ATP (MNXM3) + 3 N-(3-carboxypropanoyl)-N-hydroxycadaverine (MNXM6341)
Mass and charge balanced.
Compounds:
- diphosphate (MNXM11; chebi:33019), HO7P2, charge -3, SMILES [H]OP(=O)([O-])OP(=O)([O-])[O-]
- H(+) (MNXM1; mnx:PROTON), H, charge 1, SMILES [H+]
- AMP (MNXM728294; chebi:456215), C10H12N5O7P, charge -2, SMILES NC1=NC=NC2=C1N=CN2[C@@H]1O[C@H](COP(=O)([O-])[O-])[C@@H](O)[C@H]1O
- desferrioxamine G (MNXM8534; chebi:50439), C27H50N6O10, charge 0, SMILES NCCCCCN(O)C(=O)CCC(=O)NCCCCCN(O)C(=O)CCC(=O)NCCCCCN(O)C(=O)CCC(=O)O
- H2O (WATER; mnx:WATER), H2O, charge 0, SMILES [H]O[H]
- ATP (MNXM3; chebi:30616), C10H12N5O13P3, charge -4, SMILES NC1=NC=NC2=C1N=CN2[C@@H]1O[C@H](COP(=O)([O-])OP(=O)([O-])OP(=O)([O-])[O-])[C@@H](O)[C@H]1O
- N-(3-carboxypropanoyl)-N-hydroxycadaverine (MNXM6341; chebi:229778), C9H18N2O4, charge 0, SMILES [NH3+]CCCCCN(O)C(=O)CCC(=O)[O-]

The same reaction in each source database:
- MetaCyc RXN-10997: 3 N-hydroxy-N-succinylcadaverine + ATP => H+ + desferrioxamine G1 + AMP + diphosphate + H2O
- ModelSEED rxn21296 (RXN-10997.c): ATP + 3 3-[(5-aminopentyl)hydroxycarbamoyl] propanoate = H2O + PPi + AMP + 2 H+ + deferrioxamine G
